TTLL10
Organism: Homo sapiens
Identifier: Q6ZVT0
Protein name: Inactive polyglycylase TTLL10

Regulation collected from pathway and interaction resources:
Binding partners, no direction known: NAP1L1 [IntAct, SPIKE; PMID 18331838]

Intercellular roles and location: intracellular